# Litorin
KEGG compound C16174

Properties:
  Sequence: Glp Gln Trp Ala Val Gly His Phe Met-NH2
  Type: Peptide
  Organism: Litoria aurea [UP:LITO_LITAU]

Cross-references:
  PubChem: 47205484
  ChEBI: 80360
  NIKKAJI: J12.946A
